Receptor: Tnfrsf18
Organism: Mus musculus
Protein name: Tumor necrosis factor receptor superfamily member 18

Ligands in cell-cell communication lists:
- Tnfsf18 (Tumor necrosis factor ligand superfamily member 18): listed by Baccin 2020, Cain 2020, CellChatDB v2, CellTalkDB, ConnectomeDB2025, LIANA mouse consensus, NicheNet v1, OmniPath ligrecextra, Skelly 2018, Yuzwa 2016; GITRL signalling; secreted signaling; KEGG: mmu04060; inferred from the human pair; stimulation; Cytokine; membrane ligand; curators' verdict: not expressed; PMID 18182486, 10037686, 10074428, 18040044, 18378892, 35256819, 11239407, 33654081
- Sectm1a (Secreted and transmembrane protein 1A): listed by ConnectomeDB2025; PMID 32769121